marmesinin
Homo sapiens, Comparative Toxicogenomics Database, MeSH C495190

Effects on cell and tissue processes:
- marmesinin inhibits the reaction [[Tetradecanoylphorbol Acetate co-treated with Calcimycin] results in increased histamine secretion by mast cell], in Mast Cells, Cell Line (PMID 30496664)
